Candidate Homo sapiens genes, from OCR of the figure and alias matching: FBP1, FOLR1, FOLR2, FUBP1, RAB14, RASA1, RGS6, SHBG, CCHCR1, MCC

Caption: The RuMP cycle and its modifications. Schematic representation of the RuMP cycle (black) with its SBPase variant (dark grey), Ta variant (light grey), and the synthetic biocatalytic MCC (violet). Overexpression strategies are depicted in green, deletion strategies in red, and complementation strategies in orange. Dashed arrows represent multiple reactions. Metabolites: CHOH = formaldehyde; Ru5P = ribulose 5-phosphate; Hu6P = hexulose 6-phosphate; E4P = erythrose 4-phosphate; F6P = fructose 6-phosphate; FBP = fructose 1,6-bisphosphate; DHAP = dihydroxyacetone phosphate; GAP = glyceraldehyde 3-phosphate; S7P = sedoheptulose 7-phosphate; SBP = sedoheptulose 1,7-bisphosphate; Ri5P = ribose 5-phosphate; Xu5P = xylulose 5-phosphate. Relevant metabolites are highlighted in a grey box. Unspecified metabolites leading to Ru5P regeneration through the linear formaldehyde dissimilatory pathway are detailed in .
Paper: Unravelling Formaldehyde Metabolism in Bacteria: Road towards Synthetic Methylotrophy. Vivien Jessica Klein, et al. Microorganisms. 2022 Feb;10(2):220. PMC8879981, F3
Pathway figure: Unravelling Formaldehyde Metabolism in Bacteria: Road towards Synthetic Methylotrophy
